# MS4A1
Type: protein
Organism: Homo sapiens
Identifier: P11836
Protein name: B-lymphocyte antigen CD20

Curated causal relations that act on it:
- ibritumomab tiuxetan (antibody) down-regulates the activity of MS4A1 by binding.
  Evidence (PMID 27497027; Homo sapiens): Zevalin® (ibritumomab tiuxetan) is a radioactive drug product, which is the combination of a β-emitting isotope, 90Y, linked to the anti-CD20 monoclonal antibody (mAb), rituximab. It has demonstrated therapeutic efficacy with durable responses and allows delivery of ionizing radiation directly to the tumor site, while minimizing toxicity to normal tissue. Ibritumomab tiuxetan is indicated for treatment of patients with relapsed or refractory low-grade, follicular NHL
- obinutuzumab (antibody) down-regulates the activity of MS4A1 by binding.
  Evidence (PMID 28584136; Homo sapiens, chronic lymphocytic leukemia cell, follicular lymphoma cell): Obinutuzumab (OBZ) is a recombinant type II anti-CD20 and immunoglobulin G1 Fc-optimized monoclonal antibody (mAb), recently approved in chronic lymphocytic leukemia (CLL; B-cell CLL) and follicular lymphoma (FL).
- ofatumumab (antibody) down-regulates the activity of MS4A1 by binding.
  Evidence (PMID 28580841; Homo sapiens, chronic lymphocytic leukemia cell): Ofatumumab is a human IgG1κ monoclonal antibody that binds to a membrane-proximal epitope of CD20 molecule expressed on the surface of B lymphocytes. Ofatumumab, the second-generation anti-CD20 antibody, induces cell lysis through complement-dependent cytotoxicity (CDC) and antibody-dependent cellular cytotoxicity. Ofatumumab is approved as monotherapy and in combination with chlorambucil for the treatment of fludarabine- and alemtuzumab-refractory CLL patients and previously untreated CLL patients, respectively.
- rituximab (antibody) down-regulates the activity of MS4A1 by binding.
  Evidence (PMID 20350663; Homo sapiens): Rituximab is a class I chimeric anti-CD20 antibody that has shown efficacy in chronic lymphocytic leukemia (CLL), both as a single agent and in combination with traditional chemotherapies.
- tositumomab and iodine i 131 tositumomab (antibody) down-regulates the activity of MS4A1 by binding.
  Evidence (PMID 14748653; Homo sapiens): Tositumomab is an immunoglobulin G murine monoclonal antibody that binds to the CD20 antigen on the surface of normal and malignant human B-cells. Tositumomab is linked covalently with iodine-131 to produce the radioimmunoconjugate iodine-131 tositumomab (Bexxar). The iodine-131 tositumomab regimen was approved by the US Food and Drug Administration in June 2003 for the treatment of patients with CD20-positive, follicular non-Hodgkin's lymphoma, both with and without transformation, whose disease is refractory to rituximab (Rituxan) and has relapsed following chemotherapy.
- CSNK2A1 (Casein kinase II subunit alpha) acts, with unknown effect, on MS4A1 by phosphorylation at Thr250 (KEEVVGLtETSSQPK), Ser289 (PPQDQESsPIENDSS), Ser231 (KSNIVLLsAEEKKEQ).
  Evidence (PMID 7678037; Homo sapiens, B-lymphocyte): These data suggest taht CKII can phosphorylate more than one site on CD20 molecule.   Taken together, this data shown that insulin can increase erine threonine phosphorylation and may stimulate CKII activity in B cells.
  Evidence (PMID 7678037; Homo sapiens): These data suggest taht CKII can phosphorylate more than one site on CD20 molecule.   Taken together, this data shown that insulin can increase serine/ threonine phosphorylation and may stimulate CKII activity in B cells.
- CSNK2A2 (Casein kinase II subunit alpha') acts, with unknown effect, on MS4A1 by phosphorylation at Thr250 (KEEVVGLtETSSQPK), Ser289 (PPQDQESsPIENDSS), Ser231 (KSNIVLLsAEEKKEQ).
  Evidence (PMID 7678037; Homo sapiens, B-lymphocyte): These data suggest taht CKII can phosphorylate more than one site on CD20 molecule.   Taken together, this data shown that insulin can increase serine/ threonine phosphorylation and may stimulate CKII activity in B cells.